3,5-tetradecadienoate (cpd26000) in ModelSEED biochemistry

formula C14H23O2, charge -1, mass 224.0; SMILES CCCCCCCC/C=C\C=C\CC(=O)[O-]; InChIKey YRUMHTHCEZRHTN-XAZJVICWSA-M

Synonyms: (3E,5Z)-tetradeca-3,5-dienoate; (3E,5Z)-tetradecadi-3,5-enoate; (3E,5Z)-tetradecadienoate; (3E,5Z)-tetradecadienoate(1-); (E,Z)-tetradeca-3,5-dienoate; 3-trans,5-cis-tetradeca-3,5-dienoate; 3-trans,5-cis-tetradecadi-3,5-enoate; 3-trans,5-cis-tetradecadienoate(1-)

MetaCyc CPD0-1159; ChEBI 71590

Formed in:
- H2O + 3,5-tetradecadienoyl-CoA => CoA + H+ + 3,5-tetradecadienoate (rxn26329, EC 3.1.2.-)
- 3,5-tetradecadienoate [outside] <=> 3,5-tetradecadienoate [inside] (rxn29361)
- H2O + NADP + tetradecanal <=> NADPH + 6 H+ + 3,5-tetradecadienoate (rxn36558, EC 1.2.1.5)
- H2O + NAD + tetradecanal <=> NADH + 6 H+ + 3,5-tetradecadienoate (rxn36559, EC 1.2.1.5)